Organism: Botrytis cinerea (strain B05.10) (Noble rot fungus) (Botryotinia fuckeliana)

Sub-pathway: L-alanine and anthranilate from L-kynurenine
Step 1 of 1: Kynureninase, gene bna5, UniProt A6RSP5, EC 3.7.1.3
  L-kynurenine + H2O = anthranilate + L-alanine + H(+) [RHEA:16813]
  3-hydroxy-L-kynurenine + H2O = 3-hydroxyanthranilate + L-alanine + H(+) [RHEA:25143]
  Cofactors: pyridoxal 5'-phosphate
  Location: Cytoplasm
  Function: Catalyzes the cleavage of L-kynurenine (L-Kyn) and L-3-hydroxykynurenine (L-3OHKyn) into anthranilic acid (AA) and 3-hydroxyanthranilic acid (3-OHAA), respectively.
  Evidence for the pathway: by sequence model

Pathway: L-kynurenine degradation (amino-acid degradation) in Botrytis cinerea (strain B05.10) (Noble rot fungus) (Botryotinia fuckeliana).
